Organism: Aliarcobacter butzleri (strain RM4018) (Arcobacter butzleri)

Member: Cytochrome c-552, gene nrfA (Abu_0347), UniProt A8ERP8, EC 1.7.2.2
  6 Fe(III)-[cytochrome c] + NH4(+) + 2 H2O = 6 Fe(II)-[cytochrome c] + nitrite + 8 H(+) [RHEA:13089]
  Cofactors: Ca(2+), heme c
  Location: Periplasm
  Evidence for the pathway: by sequence model

Pathway: nitrate reduction (assimilation) (nitrogen metabolism) in Aliarcobacter butzleri (strain RM4018) (Arcobacter butzleri).
